tsp-1 induced apoptosis in microvascular endothelial cell
Signed pathway graph from BioCarta. Organism: Homo sapiens.
Genes (7): CASP3, CD36, FOS, FYN, GZMA, JUN, MAPK14

CASP3 activates or gives rise to (+) MAPK14
TSP-1/CD36/FYN is a complex of CD36/FYN, GZMA
TSP-1/CD36/FYN activates or gives rise to (+) MAPK14
AP-1 is a complex of MAPK14, JUN, FOS
AP-1 promotes (+) apoptosis (process)